RHEA:70767: 1-hexadecanoyl-2-(4Z,7Z,10Z,13Z,16Z,19Z-docosahexaenoyl)-sn-glycero-3-phospho-N-methylethanolamine + S-adenosyl-L-methionine = 1-hexadecanoyl-2-(4Z,7Z,10Z,13Z,16Z,19Z-docosahexaenoyl)-sn-glycero-3-phospho-N,N-dimethylethanolamine + S-adenosyl-L-homocysteine + H(+)

Participants:
- 1-hexadecanoyl-2-(4Z,7Z,10Z,13Z,16Z,19Z-docosahexaenoyl)-sn-glycero-3-phospho-N-methylethanolamine [1-hexadecanoyl-2-(4Z,7Z,10Z,13Z,16Z,19Z-docosahexaenoyl)-sn-glycero-3-phospho-N-methylethanolamine zwitterion]: CHEBI:189861; formula C44H76NO8P, charge 0; SMILES CC/C=C\C/C=C\C/C=C\C/C=C\C/C=C\C/C=C\CCC(=O)O[C@H](COC(=O)CCCCCCCCCCCCCCC)COP(=O)([O-])OCC[NH2+]C
- S-adenosyl-L-methionine [S-adenosyl-L-methionine zwitterion]: CHEBI:59789; formula C15H23N6O5S, charge 1; SMILES C[S+](CC[C@H]([NH3+])C(=O)[O-])C[C@H]1O[C@@H](n2cnc3c(N)ncnc32)[C@H](O)[C@@H]1O
- 1-hexadecanoyl-2-(4Z,7Z,10Z,13Z,16Z,19Z-docosahexaenoyl)-sn-glycero-3-phospho-N,N-dimethylethanolamine [1-hexadecanoyl-2-(4Z,7Z,10Z,13Z,16Z,19Z-docosahexaenoyl)-sn-glycero-3-phospho-N,N-dimethylethanolamine zwitterion]: CHEBI:189862; formula C45H78NO8P, charge 0; SMILES CC/C=C\C/C=C\C/C=C\C/C=C\C/C=C\C/C=C\CCC(=O)O[C@H](COC(=O)CCCCCCCCCCCCCCC)COP(=O)([O-])OCC[NH+](C)C
- S-adenosyl-L-homocysteine [S-adenosyl-L-homocysteine zwitterion]: CHEBI:57856; formula C14H20N6O5S, charge 0; SMILES Nc1ncnc2c1ncn2[C@@H]1O[C@H](CSCC[C@H]([NH3+])C(=O)[O-])[C@@H](O)[C@H]1O
- H(+) [hydron]: CHEBI:15378; formula H, charge 1; SMILES [H+]
Reaction SMILES (left to right): CC/C=C\C/C=C\C/C=C\C/C=C\C/C=C\C/C=C\CCC(=O)O[C@H](COC(=O)CCCCCCCCCCCCCCC)COP(=O)([O-])OCC[NH2+]C.C[S+](CC[C@H]([NH3+])C(=O)[O-])C[C@H]1O[C@@H](N2C=NC3=C2N=CN=C3N)[C@H](O)[C@@H]1O>>CC/C=C\C/C=C\C/C=C\C/C=C\C/C=C\C/C=C\CCC(=O)O[C@H](COC(=O)CCCCCCCCCCCCCCC)COP(=O)([O-])OCC[NH+](C)C.NC1=NC=NC2=C1N=CN2[C@@H]1O[C@H](CSCC[C@H]([NH3+])C(=O)[O-])[C@@H](O)[C@H]1O.[H+]
Status: approved, chemically balanced.
Gene Ontology function: GO:0000773 phosphatidyl-N-methylethanolamine N-methyltransferase activity
Specific form of: a 1,2-diacyl-sn-glycero-3-phospho-N-methylethanolamine + S-adenosyl-L-methionine = a 1,2-diacyl-sn-glycero-3-phospho-N,N-dimethylethanolamine + S-adenosyl-L-homocysteine + H(+) (RHEA:32735)

Enzymes curated in Swiss-Prot (4 proteins, 4 organisms):
- Bos taurus (Bovine): PEMT, Phosphatidylethanolamine N-methyltransferase (Q7YRH6; physiological direction left-to-right; by similarity)
- Homo sapiens (Human): PEMT, Phosphatidylethanolamine N-methyltransferase (Q9UBM1; physiological direction left-to-right; by similarity)
- Mus musculus (Mouse): Pemt, Phosphatidylethanolamine N-methyltransferase (Q61907; physiological direction left-to-right; by similarity)
- Rattus norvegicus (Rat): Pemt, Phosphatidylethanolamine N-methyltransferase (Q08388; physiological direction left-to-right; curator inference; PMID:3182818)

Literature: PMID:3182818
